N'-nitrosoanatabine
Homo sapiens, Comparative Toxicogenomics Database, MeSH C032978

N'-nitrosoanatabine results in decreased activity of protein:
- CYP2A13 (PMID 27567546)

Interactions in context:
- N'-nitrosoanatabine inhibits the reaction [[CYP2A13 protein results in increased metabolism of N'-nitrosonornicotine] which results in increased abundance of 4-hydroxy-1-(3-pyridyl)-1-butanone] (PMID 27567546)
- CYP2A6 protein affects the metabolism of and results in increased activity of N'-nitrosoanatabine (PMID 11774366)
- CYP2A6 protein results in increased metabolism of N'-nitrosoanatabine (PMID 12214673)
- UGT1A4 protein results in increased glucuronidation of N'-nitrosoanatabine (PMID 18238858)
- UGT2B10 protein results in increased glucuronidation of N'-nitrosoanatabine (PMID 18238858)
